iCHOv1: TRANSPORT, GOLGI APPARATUS
Organism: Cricetulus griseus
78 reactions and 12 genes.

- Alpha GalNAc globoside [cytosol] <=> Alpha GalNAc globoside [golgi apparatus]. Acgagbside hs intracellular transport, no gene assigned. MetaNetX MNXR95232.
- Beta GalNAc globoside [cytosol] <=> Beta GalNAc globoside [golgi apparatus]. Acgbgbside hs intracellular transport, no gene assigned. MetaNetX MNXR95255.
- Type IIIA glycolipid [golgi apparatus] <=> Type IIIA glycolipid [cytosol]. Blood group intracellular transport, no gene assigned. MetaNetX MNXR95238.
- Type IIIAb [golgi apparatus] <=> Type IIIAb [cytosol]. Blood group intracellular transport, no gene assigned. MetaNetX MNXR95240.
- Sialyl (1,3) sialyl (2,6) galactosylgloboside [cytosol] <=> Sialyl (1,3) sialyl (2,6) galactosylgloboside [golgi apparatus]. Acn13acngalgbside hs intracellular transport, no gene assigned. MetaNetX MNXR95281.
- Sialyl (2,3) sialyl (2,6) galactosylgloboside [cytosol] <=> Sialyl (2,3) sialyl (2,6) galactosylgloboside [golgi apparatus]. Acn23acngalgbside intracellular transport, no gene assigned. MetaNetX MNXR95283.
- 3',8'-LD1 [golgi apparatus] <=> 3',8'-LD1 [cytosol]. Blood group intracellular transport, no gene assigned. MetaNetX MNXR95285.
- Disialyl galactosylgloboside [cytosol] <=> Disialyl galactosylgloboside [golgi apparatus]. Acnacngalgbside hs intracellular transport, no gene assigned. MetaNetX MNXR95287.
- VI3NeuAc-nLc6Cer [golgi apparatus] <=> VI3NeuAc-nLc6Cer [cytosol]. Blood group intracellular transport, no gene assigned. MetaNetX MNXR95294.
- Acetate [cytosol] <=> Acetate [golgi apparatus]. Acetate transport, Golgi apparatus, no gene assigned. Rhea 27817, 27814; MetaNetX MNXR95431.
- ATP [cytosol] + Chsterol c [golgi apparatus] + H2O [cytosol] => ADP [cytosol] + Chsterol c [cytosol] + H+ [cytosol] + Phosphate [cytosol]. Cholesterol efflux (ATP depedent), golgi, encoded by Abca1. Rhea 39053, 39052; MetaNetX MNXR96714.
- CMP [golgi apparatus] + CMP-N-acetylneuraminate [cytosol] <=> CMP [cytosol] + CMP-N-acetylneuraminate [golgi apparatus]. CMP-Sia Golgi transport via CMP antiport, encoded by Slc35a1. MetaNetX MNXR96801.
- CO2 [cytosol] <=> CO2 [golgi apparatus]. CO2 Golgi transport, no gene assigned. MetaNetX MNXR96810.
- CoA [cytosol] <=> CoA [golgi apparatus]. CoA transport in Golgi via diffusion, no gene assigned. MetaNetX MNXR96815.
- N-acylsphingosine [cytosol] <=> N-acylsphingosine [golgi apparatus]. Ceramide transport protein, encoded by Cert1. MetaNetX MNXR96645.
- D-glucosyl-N-acylsphingosine [cytosol] <=> D-glucosyl-N-acylsphingosine [golgi apparatus]. Ceramide transport protein, encoded by Cert1. MetaNetX MNXR96647.
- Choline phosphate [cytosol] <=> Choline phosphate [golgi apparatus]. Choline phosphate intracellular transport, no gene assigned. MetaNetX MNXR96703.
- Choline [golgi apparatus] <=> Choline [cytosol]. Choline intracellular transport, no gene assigned. Rhea 32753, 32754; MetaNetX MNXR96693.
- Digalactosylceramidesulfate [cytosol] <=> Digalactosylceramidesulfate [golgi apparatus]. Digalsgalside hs intracellular transport, no gene assigned. MetaNetX MNXR97460.
- Digalactosylceramide [cytosol] <=> Digalactosylceramide [golgi apparatus]. Digalside hs intracellular transport, no gene assigned. MetaNetX MNXR97462.
- F1alpha [golgi apparatus] <=> F1alpha [lysosome]. F1alpha transport (from golgi to lysosome), no gene assigned. MetaNetX MNXR99060.
- III3Fuc-nLc6Cer [golgi apparatus] <=> III3Fuc-nLc6Cer [cytosol]. Blood group intracellular transport, no gene assigned. MetaNetX MNXR99675.
- Lea glycolipid [golgi apparatus] <=> Lea glycolipid [cytosol]. Blood group intracellular transport, no gene assigned. MetaNetX MNXR99677.
- (Gal)2 (GalNAc)1 (Glc)1 (GlcNAc)1 (LFuc)2 (Cer)1 [golgi apparatus] <=> (Gal)2 (GalNAc)1 (Glc)1 (GlcNAc)1 (LFuc)2 (Cer)1 [cytosol]. Blood group intracellular transport, no gene assigned. MetaNetX MNXR99679.
- IV3-a-NeuAc,III3-a-Fuc-nLc4Cer [golgi apparatus] <=> IV3-a-NeuAc,III3-a-Fuc-nLc4Cer [cytosol]. Blood group intracellular transport, no gene assigned. MetaNetX MNXR99681.
- IV3-a-Neu5Ac,III4-a-Fuc-Lc4Cer [golgi apparatus] <=> IV3-a-Neu5Ac,III4-a-Fuc-Lc4Cer [cytosol]. Blood group intracellular transport, no gene assigned. MetaNetX MNXR99683.
- Ley glycolipid [golgi apparatus] <=> Ley glycolipid [cytosol]. Blood group intracellular transport, no gene assigned. MetaNetX MNXR99687.
- V3Fuc,III3Fuc-nLc6Cer [golgi apparatus] <=> V3Fuc,III3Fuc-nLc6Cer [cytosol]. Blood group intracellular transport, no gene assigned. MetaNetX MNXR99689.
- (Gal)4 (Glc)1 (GlcNAc)3 (LFuc)3 (Cer)1 [golgi apparatus] <=> (Gal)4 (Glc)1 (GlcNAc)3 (LFuc)3 (Cer)1 [cytosol]. Blood group intracellular transport, no gene assigned. MetaNetX MNXR99691.
- (Gal)3 (Glc)1 (GlcNAc)2 (LFuc)3 (Cer)1 [golgi apparatus] <=> (Gal)3 (Glc)1 (GlcNAc)2 (LFuc)3 (Cer)1 [cytosol]. Blood group intracellular transport, no gene assigned. MetaNetX MNXR99693.
- Leb glycolipid [golgi apparatus] <=> Leb glycolipid [cytosol]. Blood group intracellular transport, no gene assigned. MetaNetX MNXR99695.
- Lacto-N-fucopentaosyl III ceramide [golgi apparatus] <=> Lacto-N-fucopentaosyl III ceramide [cytosol]. Blood group intracellular transport, no gene assigned. MetaNetX MNXR99697.
- (Gal)3 (Glc)1 (GlcNAc)1 (LFuc)2 (Cer)1 [golgi apparatus] <=> (Gal)3 (Glc)1 (GlcNAc)1 (LFuc)2 (Cer)1 [cytosol]. Blood group intracellular transport, no gene assigned. MetaNetX MNXR99699.
- Fucosyl galactosylgloboside [cytosol] <=> Fucosyl galactosylgloboside [golgi apparatus]. Fucgalgbside hs intracellular transport, no gene assigned. MetaNetX MNXR99701.
- (Gal)3 (Glc)1 (GlcNAc)1 (LFuc)1 (Cer)1 [golgi apparatus] <=> (Gal)3 (Glc)1 (GlcNAc)1 (LFuc)1 (Cer)1 [cytosol]. Blood group intracellular transport, no gene assigned. MetaNetX MNXR99967.
- (Gal)4 (Glc)1 (GlcNAc)2 (LFuc)1 (Cer)1 [golgi apparatus] <=> (Gal)4 (Glc)1 (GlcNAc)2 (LFuc)1 (Cer)1 [cytosol]. Blood group intracellular transport, no gene assigned. MetaNetX MNXR99969.
- (Gal)6 (Glc)1 (GlcNAc)3 (LFuc)2 (Cer)1 [golgi apparatus] <=> (Gal)6 (Glc)1 (GlcNAc)3 (LFuc)2 (Cer)1 [cytosol]. Blood group intracellular transport, no gene assigned. MetaNetX MNXR99971.
- Gal-Gal-Gal-Gal-Gal-Glc-Cer [cytosol] <=> Gal-Gal-Gal-Gal-Gal-Glc-Cer [golgi apparatus]. Galgalgalthcrm hs intracellular transport, no gene assigned. MetaNetX MNXR99973.
- Galactosyl glucosyl ceramide [cytosol] <=> Galactosyl glucosyl ceramide [golgi apparatus]. Galgluside hs intracellular transport, no gene assigned. MetaNetX MNXR99975.
- Gal-GlcNAc-Gal globoside [cytosol] <=> Gal-GlcNAc-Gal globoside [golgi apparatus]. Galacglcgalgbside hs intracellular transport, no gene assigned. MetaNetX MNXR99930.
- D-galactosyl-N-acylsphingosine [cytosol] <=> D-galactosyl-N-acylsphingosine [golgi apparatus]. Galactocerebroside intracellular transport, no gene assigned. MetaNetX MNXR100013.
- GD1beta [cytosol] <=> GD1beta [golgi apparatus]. Gd1b2 hs intracellular transport, no gene assigned. MetaNetX MNXR100080.
- GD1c [cytosol] <=> GD1c [golgi apparatus]. Gd1c hs intracellular transport, no gene assigned. MetaNetX MNXR100082.
- GDP [cytosol] <=> GDP [golgi apparatus]. GDP intracellular transport, no gene assigned. MetaNetX MNXR100096.
- D-Glucose [cytosol] <=> D-Glucose [golgi apparatus]. Glucose transport, Golgi apparatus, encoded by Slc2a1. MetaNetX MNXR100188.
- GP1c alpha [cytosol] <=> GP1c alpha [golgi apparatus]. Gp1calpha hs intracellular transport, no gene assigned. MetaNetX MNXR100395.
- GP1c [cytosol] <=> GP1c [golgi apparatus]. Gp1c hs intracellular transport, no gene assigned. MetaNetX MNXR100397.
- H2O [cytosol] <=> H2O [golgi apparatus]. H2O transport, Golgi apparatus, no gene assigned. Rhea 29668, 29669; MetaNetX MNXR98641.
- GQ1balpha [cytosol] <=> GQ1balpha [golgi apparatus]. Gq1balpha hs intracellular transport, no gene assigned. MetaNetX MNXR100425.
- GQ1b [cytosol] <=> GQ1b [golgi apparatus]. Gq1b hs intracellular transport, no gene assigned. MetaNetX MNXR100427.
- GT1a [cytosol] <=> GT1a [golgi apparatus]. Gt1a hs intracellular transport, no gene assigned. MetaNetX MNXR100440.
- H+ [golgi apparatus] <=> H+ [cytosol]. Proton transport, Golgi, no gene assigned. Rhea 34980, 34981; MetaNetX MNXR100765.
- H+ [golgi apparatus] + Potassium [cytosol] <=> H+ [cytosol] + Potassium [golgi apparatus]. Potassium transport  via proton antiport, encoded by Slc9a7 or Slc9a8. Rhea 29470, 29467; MetaNetX MNXR100939.
- D-Mannose [golgi apparatus] => D-Mannose [cytosol]. Mannose efflux from Golgi apparatus, no gene assigned. MetaNetX MNXR101402.
- H+ [golgi apparatus] + Sodium [cytosol] <=> H+ [cytosol] + Sodium [golgi apparatus]. Sodium proton antiporter (H:NA is 1:1), encoded by Slc9a7 or Slc9a8. Rhea 29422, 29420; MetaNetX MNXR101803.
- 9-O-Acetylated GD3 [cytosol] <=> 9-O-Acetylated GD3 [golgi apparatus]. Oagd3 hs intracellular transport, no gene assigned. MetaNetX MNXR102105.
- 9-O-Acetylated GT3 [cytosol] <=> 9-O-Acetylated GT3 [golgi apparatus]. Oagt3 hs intracellular transport, no gene assigned. MetaNetX MNXR102107.
- 3'-Phosphoadenylyl sulfate [cytosol] <=> 3'-Phosphoadenylyl sulfate [golgi apparatus]. 3'-Phosphoadenylyl sufate Golgi transport, encoded by Slc35b2. MetaNetX MNXR102380.
- Adenosine 3',5'-bisphosphate [golgi apparatus] => Adenosine 3',5'-bisphosphate [cytosol]. Adenosine 3',5'-bisphosphate Golgi transport, no gene assigned. MetaNetX MNXR102382.
- Phosphatidate(2-) [cytosol] <=> Phosphatidate(2-) [golgi apparatus]. Phosphatidate scramblase, no gene assigned. MetaNetX MNXR102387.
- Phosphatidylcholine [cytosol] <=> Phosphatidylcholine [golgi apparatus]. Phosphatidylcholine scramblase, no gene assigned. MetaNetX MNXR102406.
- Phosphatidylethanolamine [cytosol] <=> Phosphatidylethanolamine [golgi apparatus]. Phosphatidylethanolamine scramblase, no gene assigned. MetaNetX MNXR102504.
- Phosphatidylserine [cytosol] <=> Phosphatidylserine [golgi apparatus]. Phosphatidylserine scramblase, no gene assigned. Rhea 38666, 38665; MetaNetX MNXR103315.
- Phosphate [golgi apparatus] => Phosphate [cytosol]. Phosphate transport, Golgi apparatus, no gene assigned. Rhea 32824, 32826; MetaNetX MNXR102871.
- Sulfatide galactocerebroside [cytosol] <=> Sulfatide galactocerebroside [golgi apparatus]. Sgalside hs intracellular transport, no gene assigned. MetaNetX MNXR104360.
- Sphingomyelin betaine [cytosol] <=> Sphingomyelin betaine [golgi apparatus]. Sphingomyelin intracellular transport, no gene assigned. MetaNetX MNXR104489.
- Ser FSLASH Thr g [golgi apparatus] <=> Ser FSLASH Thr g [lysosome]. Ser FSLASH Thrtg, no gene assigned. MetaNetX MNXR104656.
- UDPgalactose [cytosol] => UDPgalactose [golgi apparatus]. UDPgalactose transport  Golgi apparatus, no gene assigned. MetaNetX MNXR105061.
- UDPgalactose [cytosol] + UMP [golgi apparatus] <=> UDPgalactose [golgi apparatus] + UMP [cytosol]. UDP-Gal Golgi transport via CMP antiport, encoded by Slc35a2. MetaNetX MNXR105062.
- UDP-D-glucuronate [golgi apparatus] + UMP [cytosol] <=> UDP-D-glucuronate [cytosol] + UMP [golgi apparatus]. UDPGlcA Golgi transport via UMP antiport, no gene assigned. MetaNetX MNXR105065.
- UDPglucose [cytosol] + UMP [golgi apparatus] <=> UDPglucose [golgi apparatus] + UMP [cytosol]. UDP-Glc Golgi transport via CMP antiport, encoded by Slc35d2. MetaNetX MNXR143429.
- UDP-D-xylose [cytosol] + UMP [golgi apparatus] <=> UDP-D-xylose [golgi apparatus] + UMP [cytosol]. UDP-Xyl Golgi transport via CMP antiport, encoded by Slc35b4. MetaNetX MNXR105075.
- UDP-N-acetyl-D-galactosamine [cytosol] + UMP [golgi apparatus] <=> UDP-N-acetyl-D-galactosamine [golgi apparatus] + UMP [cytosol]. UDP-GalNAc Golgi transport via CMP antiport, encoded by Slc35a2. MetaNetX MNXR105081.
- UDP-N-acetyl-D-glucosamine [cytosol] + UMP [golgi apparatus] <=> UDP-N-acetyl-D-glucosamine [golgi apparatus] + UMP [cytosol]. UDP-GlcNAc Golgi transport via CMP antiport, encoded by Slc35d2 or Slc35a3 or Slc35b4. MetaNetX MNXR105086.
- Xyl-L-Ser (protein) [endoplasmic reticulum] => Xyl-L-Ser (protein) [golgi apparatus]. Xyl-L-Ser (protein) transport from endoplasmic reticulum to Golgi apparatus, no gene assigned. MetaNetX MNXR105244.
- GDP-L-fucose [cytosol] + GMP [golgi apparatus] <=> GDP-L-fucose [golgi apparatus] + GMP [cytosol]. GDPFuc Golgi transport via CMP antiport, encoded by Slc35c1. MetaNetX MNXR100089.
- GDP-D-mannose [cytosol] + GMP [golgi apparatus] <=> GDP-D-mannose [golgi apparatus] + GMP [cytosol]. GDP mannose antiport, no gene assigned. MetaNetX MNXR100090.
- GMP [cytosol] <=> GMP [golgi apparatus]. GMP transport (Golgi), no gene assigned. MetaNetX MNXR100386.